FASN: innate immunity interactions
Curated in InnateDB. Organism: Homo sapiens.

- FASN interacts with Stat3 (physical association). pull down, epithelial cell, embryonic kidney cell line, PMID 24013128
- ISG15 interacts with FASN (physical association). affinity chromatography technology, PMID 16009940; unspecified method, epithelial cell, cervical cancer cell line, PMID 16009940